A biochemical reaction

Equation
S-Adenosyl-L-methionine + Tricetin <=> S-Adenosyl-L-homocysteine + 3'-O-Methyltricetin

Compounds
- S-Adenosyl-L-methionine (C00019, C15H22N6O5S)
- S-Adenosyl-L-homocysteine (C00021, C14H20N6O5S)
- Tricetin (C10192, C15H10O7)
- 3'-O-Methyltricetin (C19739, C16H12O7)

Substrate-product pairs
- S-Adenosyl-L-methionine / S-Adenosyl-L-homocysteine (RC00003)
- Tricetin / 3'-O-Methyltricetin (RC00392)

The reaction described above: S-adenosyl-L-methionine:tricetin 3'-O-methyltransferase
KEGG reaction R09612

Enzymes
- tricetin 3',4',5'-O-trimethyltransferase (EC 2.1.1.169)
- tricin synthase (EC 2.1.1.175)

Comment
- the first step of two-step reaction (see R09611, R09612+R09613)

Cross-references
- RHEA: 27496 32354
